Relations of Homo sapiens SUV39H2 in Comparative Toxicogenomics Database, through Pathway Commons
This database curates links between chemicals and genes. Its gene-to-gene pairs are inferred by rule, often only because both genes are linked to the same chemical, so the cited papers may not show a direct effect.

SUV39H2 has its expression controlled by NOG [PMID 27188386].
SUV39H2 is affected by 17beta-estradiol [PMID 19167446, 31614463]; Copper [PMID 20971185]; Enterolactone [PMID 19167446]; FR900359 [PMID 37730182]; L-ascorbic acid [PMID 26424790]; Lactic Acid [PMID 30851411]; Resveratrol [PMID 19167446]; aflatoxin B1 [PMID 22100608, 27153756]; all-trans-retinoic acid [PMID 33167477]; benzo[a]pyrene [PMID 32234424]; benzo[a]pyrene diol epoxide I [PMID 20382639]; calcitriol [PMID 21592394]; cisplatin [PMID 27392435]; copper(II) sulfate [PMID 19549813]; coumarin [PMID 35688186]; coumestrol [PMID 19167446]; cylindrospermopsin [PMID 24921660]; dexamethasone [PMID 26424790]; dicrotophos [PMID 28302478]; dorsomorphin [PMID 27188386]; ethanol [PMID 35149083]; ethyl methanesulfonate [PMID 23649840]; glycerol 2-phosphate [PMID 26424790]; hydrogen peroxide [PMID 20044591]; lead(0) [PMID 28903495].
SUV39H2 is affected by methylmercury chloride [PMID 23179753]; nickel atom [PMID 25583101]; nitric oxide [PMID 23546878]; p-chloromercuribenzoic acid [PMID 26272509, 27188386]; perfluorooctanoic acid [PMID 36326898]; phenylmercury acetate [PMID 26272509, 27188386]; sunitinib [PMID 31533062]; testosterone [PMID 21592394]; valproic acid [PMID 21427059, 28001369, 29154799].